MNXR176117: RXN-11656.c

Reaction: dimeric urushiol (MNXM17300) = 2 3-[(8Z,11E,13Z)-pentadeca-8,11,13-trien-1-yl] )catechol (MNXM8881)
Not balanced or not checked.
Compounds:
- dimeric urushiol (MNXM17300; metacycM:CPD-12622), C42H58O4, charge 0, SMILES CC/C=C/C=C/C=C\CCCCCCCC1=C(O)C(O)=CC=C1C(C)/C=C/C=C/C=C\CCCCCCCC1=CC=CC(O)=C1O
- 3-[(8Z,11E,13Z)-pentadeca-8,11,13-trien-1-yl] )catechol (MNXM8881; metacycM:CPD-12620), C21H30O2, charge 0, SMILES C/C=C\C=C\C/C=C\CCCCCCCC1=CC=CC(O)=C1O

The same reaction in each source database:
- ModelSEED rxn22024 (RXN-11656.c): 2 3-(8'Z,11' E,13' Z-pentadecatrienyl )catechol = 2 H+ + 14'-(3,4-dihydroxy-5'-alkenyl) phenyl-3-[9'E,11' E,13' Z-pentacatrienl]catechol
